Reaction catalysed:
- a sphingomyelin + H2O = phosphocholine + an N-acylsphing-4-enine + H(+)
Rhea reactions: a sphingomyelin + H2O = phosphocholine + an N-acylsphing-4-enine + H(+) (RHEA:19253)
Cofactors recorded on its proteins: Mg(2+) (17), Zn(2+) (9), Mn(2+) (2)
Pathways recorded on its proteins:
- Lipid metabolism; sphingolipid metabolism (14)

Swiss-Prot proteins (36 in 18 organisms):
- Bacillus cereus: sph (P09599), sph (P11889), cerB (P33377)
- Bos taurus (Bovine): SMPD1 (Q0VD19)
- Caenorhabditis elegans: asm-1 (Q10916), asm-2 (Q23498), asm-3 (Q9UAY4), T27F6.6 (O45870)
- Danio rerio (Zebrafish) (Brachydanio rerio): smpd4 (Q6PFJ7), smpd5 (F1QG30)
- Dictyostelium discoideum (Social amoeba): DDB_G0288017 (Q1ZXD9)
- Drosophila melanogaster (Fruit fly): nSMase (Q9VZS6)
- Homo sapiens (Human): SMPD1 (P17405), ENPP7 (Q6UWV6), SMPD3 (Q9NY59), SMPD4 (Q9NXE4), SMPD2 (O60906)
- Leptospira interrogans: sph (P17627)
- Leptospira interrogans serogroup Icterohaemorrhagiae serovar Lai (strain 56601): sph1 (P59115), sph2 (P59116)
- Leptospira interrogans serogroup Icterohaemorrhagiae serovar copenhageni (strain Fiocruz L1-130): sph1 (Q72P44)
- Listeria ivanovii: smcL (Q9RLV9)
- Mus musculus (Mouse): Smpd1 (Q04519), Enpp7 (Q3TIW9), Smpd3 (Q9JJY3), Smpd4 (Q6ZPR5), Smpd5 (D6MZJ6), Smpd2 (O70572)
- Mycobacterium bovis (strain ATCC BAA-935 / AF2122/97): BQ2027_MB0912 (P64744)
- Mycobacterium tuberculosis (strain ATCC 25618 / H37Rv): spmT (P9WKQ1)
- Mycobacterium tuberculosis (strain CDC 1551 / Oshkosh): spmT (P9WKQ0)
- Rattus norvegicus (Rat): Enpp7 (Q5EZ72), Smpd3 (O35049), Smpd2 (Q9ET64)
- Staphylococcus intermedius: P80924
- Xenopus laevis (African clawed frog): smpd4 (Q5XHG1)

This is EC 3.1.4.12, sphingomyelin phosphodiesterase.
Other names: acid sphingomyelinase; neutral sphingomyelinase
Class: Hydrolases (EC 3.-.-.-) > Acting on ester bonds (EC 3.1.-.-) > Phosphoric diester hydrolases (EC 3.1.4.-)
Comments:
- Has very little activity on phosphatidylcholine.
